RHEA:19905: spermidine + NAD(+) = dehydrospermidine + NADH + H(+)

Left side:
- spermidine [spermidine(3+)]: CHEBI:57834; formula C7H22N3, charge 3; SMILES [NH3+]CCCC[NH2+]CCC[NH3+]
- NAD(+) [NAD(1−)]: CHEBI:57540; formula C21H26N7O14P2, charge -1; SMILES NC(=O)c1ccc[n+]([C@@H]2O[C@H](COP(=O)([O-])OP(=O)([O-])OC[C@H]3O[C@@H](n4cnc5c(N)ncnc54)[C@H](O)[C@@H]3O)[C@@H](O)[C@H]2O)c1
Right side:
- dehydrospermidine [N-[(E)-4-ammoniobutylidene]propane-1,3-diaminium]: CHEBI:58732; formula C7H20N3, charge 3; SMILES [NH3+]CCC/C=[NH+]/CCC[NH3+]
- NADH [NADH(2−)]: CHEBI:57945; formula C21H27N7O14P2, charge -2; SMILES NC(=O)C1=CN([C@@H]2O[C@H](COP(=O)([O-])OP(=O)([O-])OC[C@H]3O[C@@H](n4cnc5c(N)ncnc54)[C@H](O)[C@@H]3O)[C@@H](O)[C@H]2O)C=CC1
- H(+) [hydron]: CHEBI:15378; formula H, charge 1; SMILES [H+]
Reaction SMILES (left to right): [NH3+]CCCC[NH2+]CCC[NH3+].NC(=O)C1=CC=C[N+]([C@@H]2O[C@H](COP(=O)([O-])OP(=O)([O-])OC[C@H]3O[C@@H](N4C=NC5=C4N=CN=C5N)[C@H](O)[C@@H]3O)[C@@H](O)[C@H]2O)=C1>>[NH3+]CCC/C=[NH+]/CCC[NH3+].NC(=O)C1=CN([C@@H]2O[C@H](COP(=O)([O-])OP(=O)([O-])OC[C@H]3O[C@@H](N4C=NC5=C4N=CN=C5N)[C@H](O)[C@@H]3O)[C@@H](O)[C@H]2O)C=CC1.[H+]
Status: approved, chemically balanced.
Cross-references: MetaCyc RXN-13414; KEGG R07477
Comment: RHEA:19905 part of RHEA:33299

Literature: PMID:9285092, PMID:10734052, PMID:7673224, PMID:2108161, PMID:10542236, PMID:9188485, PMID:7592594, PMID:10028184, PMID:10611289
